RHEA:50148: a fatty acid ethyl ester + H2O = ethanol + a fatty acid + H(+)

Participants:
- a fatty acid ethyl ester [fatty acid ethyl ester]: CHEBI:78206; formula C3H5O2R, charge 0; SMILES *C(=O)OCC
- H2O [water]: CHEBI:15377; formula H2O, charge 0; SMILES O
- ethanol: CHEBI:16236; formula C2H6O, charge 0; SMILES CCO
- a fatty acid [fatty acid anion]: CHEBI:28868; formula CO2R, charge -1; SMILES *C(=O)[O-]
- H(+) [hydron]: CHEBI:15378; formula H, charge 1; SMILES [H+]
Reaction SMILES (left to right): *C(=O)OCC.[H]O[H]>>CCO.*C(=O)[O-].[H+]
Status: approved, chemically balanced.
Gene Ontology function: GO:0106435 carboxylesterase activity
Specific form of: a carboxylic ester + H2O = an alcohol + a carboxylate + H(+) (RHEA:21164)
General form of 3 reaction(s):
- a long-chain fatty acyl ethyl ester + H2O = a long-chain fatty acid + ethanol + H(+) (RHEA:16641)
- ethyl (9Z)-octadecenoate + H2O = ethanol + (9Z)-octadecenoate + H(+) (RHEA:50136)
- ethyl (9Z)-hexadecenoate + H2O = (9Z)-hexadecenoate + ethanol + H(+) (RHEA:50144)

Enzymes curated in Swiss-Prot (1 proteins, 1 organisms):
- Saccharomyces cerevisiae (strain ATCC 204508 / S288c) (Baker's yeast): YJU3, Monoglyceride lipase (P28321; experimental; PMID:27036938)

Literature: PMID:27036938
